# P1,P6-Bis(5'-adenosyl)hexaphosphate
KEGG compound C20190

Properties:
  Formula: C20H30N10O25P6
  Exact mass: 995.9809
  Mol weight: 996.35

Reactions:
  P1,P6-Bis(5'-adenosyl)hexaphosphate + H2O <=> 2 ATP (R09879, EC 3.6.1.61)
  P1,P6-Bis(5'-adenosyl)hexaphosphate + H2O <=> Adenosine 5'-pentaphosphate + AMP (R09881, EC 3.6.1.60)

Cross-references:
  CAS: 56983-23-4
  PubChem: 163311933
  PDB-CCD: B6P[PDBj]
